3-Hydroxykynurenamine
KEGG compound C05636

Properties:
- Formula: C9H12N2O2
- Exact mass: 180.0899
- Mol weight: 180.20

Reactions:
- 3-Hydroxy-L-kynurenine <=> 3-Hydroxykynurenamine + CO2 (R04172, EC 4.1.1.-)
- 3-Hydroxykynurenamine + Oxygen <=> 4,8-Dihydroxyquinoline + Ammonia + Hydrogen peroxide (R04907, EC 1.4.3.4)

Pathways:
- Tryptophan metabolism (map00380)

Cross-references:
- PubChem: 7947
- ChEBI: 27421
- NIKKAJI: J2.069.296K
